MNXR176225: SoxXA

Reaction: thiosulfate + 2 an oxidized c-type cytochrome + SoxZY-Proteins = 2 Cytochromes-C-Reduced + SoxZY-Thiocysteine-Sulfate
Not balanced or not checked.
Compounds:
- thiosulfate (MNXM1094289; chebi:33542), HO3S2, charge -1, SMILES [H]SS(=O)(=O)[O-]
- an oxidized c-type cytochrome (MNXM230; metacycM:Cytochromes-C-Oxidized), C34H32FeN4O4S2*2, charge -1, SMILES [*]SC(C)C1=C(C)C2=CC3=C(C(C)S[*])C(C)=C4C=C5C(C)=C(CCC(=O)[O-])C6=[N+]5[Fe-]5(N7C(=CC1=[N+]25)C(C)=C(CCC(=O)[O-])C7=C6)N43
- SoxZY-Proteins (MNXM681520; seedM:cpd28182)
- Cytochromes-C-Reduced (MNXM537; seedM:cpd26785), C34H32FeN4O4S2*2, charge -2, SMILES [*]SC(C)C1=C(C)C2=CC3=C(C(C)S[*])C(C)=C4C=C5C(C)=C(CCC(=O)[O-])C6=[N+]5[Fe-2]5(N2C1=CC1=C(C)C(CCC(=O)[O-])=C([CH+]6)N15)N43
- SoxZY-Thiocysteine-Sulfate (MNXM681522; seedM:cpd28184)

The same reaction in each source database:
- ModelSEED rxn22260 (SoxXA; RXN-11951.c): H2S2O3 + 2 Cytochromes-C-Oxidized + SoxZY-Proteins = 2 Cytochromes-C-Reduced + SoxZY-Thiocysteine-Sulfate
- ModelSEED rxn22261 (SoxXA; RXN-11951.p): H2S2O3 + 2 Cytochromes-C-Oxidized + SoxZY-Proteins = 2 Cytochromes-C-Reduced + SoxZY-Thiocysteine-Sulfate
